Thyroglobulin triiodothyronine <=> Triiodothyronine
KEGG reaction R08524

[Equation]
Thyroglobulin triiodothyronine <=> Triiodothyronine

[Compounds]
* Triiodothyronine (C02465, C15H12I3NO4)
* Thyroglobulin triiodothyronine (C16730, C16H11I3N2O4R2)

[Comment]
* hydrolyzed by some peptidases
* incomplete reaction
